MNXR177856: cis,cis-delta11,29-3-oxo-C48:2-[acyl-carrier protein] synthase

Reaction: a cis,cis-delta11,29-3-oxo-C48:2-[acp] + CO2 + Holo-ACP-Synthases = a cis,cis-delta9,27-C46:2-[acp] + Malonyl-acyl-carrierprotein-
Not balanced or not checked.
Compounds:
- a cis,cis-delta11,29-3-oxo-C48:2-[acp] (MNXM11016; metacycM:cis-cis-D11-29-3-oxo-C48-2-ACPs), C62H113N3O10PS*2, charge -1, SMILES [*]N[C@@H](COP(=O)([O-])OCC(C)(C)[C@@H](O)C(=O)NCCC(=O)NCCSC(=O)CC(=O)CCCCCCC/C=C\CCCCCCCCCCCCCCCC/C=C\CCCCCCCCCCCCCCCCCC)C([*])=O
- CO2 (MNXM13; chebi:16526), CO2, charge 0, SMILES O=C=O
- Holo-ACP-Synthases (MNXM527166; seedM:cpd27255)
- a cis,cis-delta9,27-C46:2-[acp] (MNXM11063; metacycM:cis-cis-D9-27-C46-2-ACPs), C60H111N3O9PS*2, charge -1, SMILES [*]N[C@@H](COP(=O)([O-])OCC(C)(C)[C@@H](O)C(=O)NCCC(=O)NCCSC(=O)CCCCCCC/C=C\CCCCCCCCCCCCCCCC/C=C\CCCCCCCCCCCCCCCCCC)C([*])=O
- Malonyl-acyl-carrierprotein- (MNXM731940; seedM:cpd11492)
EC numbers: 2.3.1.179 (beta-ketoacyl-[acyl-carrier-protein] synthase II)

The same reaction in each source database:
- ModelSEED rxn26704 (cis,cis-delta11,29-3-oxo-C48:2-[acyl-carrier protein] synthase; RXN1G-818.c): Malonyl-acyl-carrierprotein- + a cis,cis-delta9,27-C46:2-[acp] = CO2 + Holo-ACP-Synthases + a cis,cis-delta11,29-3-oxo-C48:2-[acp]
